Pathway figure: NDRG1 activates VEGF-A-induced angiogenesis through PLCG1/ERK signaling in mouse vascular endothelial cells
Paper: NDRG1 activates VEGF-A-induced angiogenesis through PLCγ1/ERK signaling in mouse vascular endothelial cells. Kosuke Watari, et al. Commun Biol. 2020;3:107. PMC7060337, F7

Caption: a A model of the mechanisms by which NDRG1 promotes VEGF-A-induced angiogenesis via the VEGFR2/PLCγ1 pathway in vascular endothelial cells. IP3 inositol 1,4,5-trisphosphate, DAG diacylglycerol, PIP2 phosphatidylinositol 4,5-bisphosphate.
